A KEGG ortholog group

## Pathways
  Ras signaling pathway (map04014)
  Rap1 signaling pathway (map04015)
  cAMP signaling pathway (map04024)
  IgSF CAM signaling (map04517)
  Cadherin signaling (map04519)
  Adherens junction (map04520)
  Tight junction (map04530)
  Leukocyte transendothelial migration (map04670)

This ortholog is afadin.
KEGG ortholog K05702
Symbol: AF6, MLLT4

## Genes in model organisms
  Homo sapiens (human): AFDN
  Mus musculus (house mouse): Afdn
  Drosophila melanogaster (fruit fly): cno
  Caenorhabditis elegans (nematode): afd-1
  Rattus norvegicus (rat): Afdn
  Danio rerio (zebrafish): afdna

## References
  Ikeda W et al. Afadin: A key molecule essential for structural organization of cell-cell junctions of polarized epithelia during embryogenesis. J Cell Biol 146:1117-32 (1999) doi:10.1083/jcb.146.5.1117
